POGZ (pogo transposable element with ZNF domain)
Signalling relations curated in SPIKE. Organism: Homo sapiens.

Interacts with: NFYC (Y2H) [PMID 20936779]; CREB1 (Y2H) [PMID 20936779]